Cefminox sodium hydrate (JP19)
KEGG drug D01909
Also called: Meicelin (TN)

Properties
  Formula: C16H20N7O7S3. 7H2O. Na
  Exact mass: 667.1224
  Mol weight: 667.67

Efficacy
  Antibacterial, Cell wall biosynthesis inhibitor

Targets
  penicillin binding protein

Pathways of the targets
  Peptidoglycan biosynthesis (ko00550)

Class
  Antibacterial
  DG01710  beta-Lactam antibiotic
  DG01714  Cephalosporin skeleton group
  DG01488  Cephem
  DG01775  Second-generation cephalosporin

Classification
  Anatomical Therapeutic Chemical (ATC) classification > J ANTIINFECTIVES FOR SYSTEMIC USE > J01 ANTIBACTERIALS FOR SYSTEMIC USE > J01D OTHER BETA-LACTAM ANTIBACTERIALS > J01DC Second-generation cephalosporins > J01DC12 Cefminox
  Therapeutic category of drugs in Japan > 6  Agents against pathologic organisms and parasites > 61  Antibiotics > 613  Acting mainly on gram-positive and gram-negative bacteria > 6132  Cephem antibioitics
  Drug groups > Antibacterial > DG01710  beta-Lactam antibiotic > DG01714  Cephalosporin skeleton group > DG01488  Cephem > DG00567  Cefminox
  Drug groups > Antibacterial > DG01775  Second-generation cephalosporin > DG00567  Cefminox
  Drug classes > Antibacterial > DG01488  Cephem
  Antimicrobials > Antibacterials > Cell wall biosynthesis inhibitor, beta-lactam > Second-generation cephalosporin
  Drugs listed in the Japanese Pharmacopoeia > Chemicals

Comment
  Therapeutic category: 6132
  ATC code: J01DC12
  Chemical structure group: DG00567
  Product (DG00567): D01909<JP>

Cross-references
  CAS: 88641-36-5
  PubChem: 7848971
  LigandBox: D01909
